Reaction: hexadecanoate (MNXM108) + H(+) (MNXM1) + CoA (MNXM727276) = hexadecanoyl-CoA (MNXM1106160) + H2O (WATER)
Mass and charge balanced.
Compounds:
- hexadecanoate (MNXM108; chebi:7896), C16H31O2, charge -1, SMILES CCCCCCCCCCCCCCCC(=O)[O-]
- H(+) (MNXM1; mnx:PROTON), H, charge 1, SMILES [H+]
- CoA (MNXM727276; chebi:57287), C21H32N7O16P3S, charge -4, SMILES CC(C)(COP(=O)([O-])OP(=O)([O-])OC[C@H]1O[C@@H](N2C=NC3=C2N=CN=C3N)[C@H](O)[C@@H]1OP(=O)([O-])[O-])[C@@H](O)C(=O)NCCC(=O)NCCS
- hexadecanoyl-CoA (MNXM1106160; chebi:57379), C37H62N7O17P3S, charge -4, SMILES CCCCCCCCCCCCCCCC(=O)SCCNC(=O)CCNC(=O)[C@H](O)C(C)(C)COP(=O)([O-])OP(=O)([O-])OC[C@H]1O[C@@H](N2C=NC3=C2N=CN=C3N)[C@H](O)[C@@H]1OP(=O)([O-])[O-]
- H2O (WATER; mnx:WATER), H2O, charge 0, SMILES [H]O[H]

The same reaction in each source database:
- BiGG: Coenzyme A + H+ + Hexadecanoate (n-C16:0) = H2O H2O + Palmitoyl-CoA (n-C16:0CoA)
- KEGG: Palmitoyl-CoA + H2O <=> CoA + Hexadecanoic acid
- MetaCyc: palmitoyl-CoA + H2O => H+ + palmitate + coenzyme A
- Rhea: hexadecanoyl-CoA + H2O = hexadecanoate + CoA + H(+)
- SABIO-RK: H2O + Palmitoyl-CoA = Coenzyme A + Palmitate
- ModelSEED: H2O + Palmitoyl-CoA = CoA + H+ + Palmitate
- VMH: Water + Palmitoyl-CoA (n-C16:0CoA) => h + Coenzyme A + Hexadecanoate (n-C16:0)
- VMH: Palmitoyl-CoA (n-C16:0CoA) + Water => h + Coenzyme A + Hexadecanoate (n-C16:0)

Names: Fatty-acid-CoA thioesterase (hexadecanoate); Peroxisomal acyl CoA thioesterase; palmitoyl-CoA hydrolase; Palmitoyl-CoA hydrolase; R01274; acyl-CoA thioesterase; acyl-coa thiolase (c16:0); fatty acyl thioesterase I; fatty-acid-CoA thioesterase (hexadecanoate); long-chain fatty-acyl-CoA hydrolase; palmitoyl coenzyme A hydrolase; palmitoyl thioesterase; palmitoyl-CoA deacylase; palmityl thioesterase; palmityl thioesterase I; palmityl-CoA deacylase; PALMITOYL-COA-HYDROLASE-RXN.m; PALMITOYL-COA-HYDROLASE-RXN.d; PALMITOYL-COA-HYDROLASE-RXN.x; acyl-CoA hydrolase; palmitoyl-protein hydrolase
EC numbers: 3.1.2; 3.1.2.-; 3.1.2.2 (palmitoyl-CoA hydrolase); 3.1.2.20 (acyl-CoA hydrolase); 3.1.2.22 (palmitoyl-protein hydrolase)
Source identifiers: BiGG FACOAE160, BiGG PTE2x, KEGG R01274, MetaCyc PALMITOYL-COA-HYDROLASE-RXN, Rhea 16645, SABIO-RK 1490, ModelSEED rxn00943, ModelSEED rxn17810, ModelSEED rxn20502, ModelSEED rxn20503, VMH FACOAE160, VMH HDCAc, VMH PTE2x
MetaNetX MNXR190986
